Subunit: H2BC26
Organism: Homo sapiens

Complexes listed under this subunit:
HLA-DRA, HLA-DRB1, H2BC26 [PDB; PDB:6biz]